L-histidine biosynthesis in Staphylococcus aureus (strain NCTC 8325 / PS 47)

Class: Amino-acid biosynthesis

Sub-pathway: L-histidine from 5-phospho-alpha-D-ribose 1-diphosphate
Step 1 of 9: ATP phosphoribosyltransferase, gene hisG (SAOUHSC_03014), UniProt Q2FUT7, EC 2.4.2.17
  1-(5-phospho-beta-D-ribosyl)-ATP + diphosphate = 5-phospho-alpha-D-ribose 1-diphosphate + ATP [RHEA:18473]
  Location: Cytoplasm
  Evidence for the pathway: by sequence model
Step 1 of 9: ATP phosphoribosyltransferase regulatory subunit, gene hisZ (SAOUHSC_03015), UniProt Q2FUT6
  Location: Cytoplasm
  Function: Required for the first step of histidine biosynthesis. May allow the feedback regulation of ATP phosphoribosyltransferase activity by histidine.
  Evidence for the pathway: by sequence model
Step 4 of 9: 1-(5-phosphoribosyl)-5-[(5-phosphoribosylamino)methylideneamino] imidazole-4-carboxamide isomerase, gene hisA (SAOUHSC_03009), UniProt Q2FUU2, EC 5.3.1.16
  1-(5-phospho-beta-D-ribosyl)-5-[(5-phospho-beta-D-ribosylamino)methylideneamino]imidazole-4-carboxamide = 5-[(5-phospho-1-deoxy-D-ribulos-1-ylimino)methylamino]-1-(5-phospho-beta-D-ribosyl)imidazole-4-carboxamide [RHEA:15469]
  Location: Cytoplasm
  Evidence for the pathway: by sequence model
Step 6 of 9: Imidazoleglycerol-phosphate dehydratase, gene hisB (SAOUHSC_03011), UniProt Q2FUU0, EC 4.2.1.19
  D-erythro-1-(imidazol-4-yl)glycerol 3-phosphate = 3-(imidazol-4-yl)-2-oxopropyl phosphate + H2O [RHEA:11040]
  Location: Cytoplasm
  Evidence for the pathway: by sequence model
Step 7 of 9: Histidinol-phosphate aminotransferase, gene hisC (SAOUHSC_00733), UniProt Q2G087, EC 2.6.1.9
  L-histidinol phosphate + 2-oxoglutarate = 3-(imidazol-4-yl)-2-oxopropyl phosphate + L-glutamate [RHEA:23744]
  Cofactors: pyridoxal 5'-phosphate
  Evidence for the pathway: by sequence model
